Stt3b, STT3B, subunit of the oligosaccharyltransferase complex (catalytic) (Rattus norvegicus)
============================================================

Lipid-related gene in the LIPID MAPS Proteome Database (LMP013502). Gene ID 363160. UniProt B2RYD7.

Synonyms: RGD1311563;
Map Location: 8q32
KEGG pathways: Metabolic pathways; N-Glycan biosynthesis; N-glycosylation by oligosaccharyltransferase; Protein processing in endoplasmic reticulum
GO function: dolichyl-diphosphooligosaccharide-protein glycotransferase activity (IEA)
GO process: co-translational protein modification (IEA); ER-associated ubiquitin-dependent protein catabolic process (IEA); glycoprotein catabolic process (IEA); post-translational protein modification (IEA); protein N-linked glycosylation via asparagine (ISS); response to unfolded protein (IEA)
GO component: oligosaccharyltransferase complex (ISS)
Domains: Oligosaccharyl transferase, STT3 subunit